MNXR104007: Retinol saturase

Reaction: all-trans-retinol + H(+) + NADPH = all-trans-13,14-dihydroretinol + NADP(+)
Mass and charge balanced.
Compounds:
- all-trans-retinol (MNXM1363773; chebi:17336), C20H30O, charge 0, SMILES CC1=C(/C=C/C(C)=C/C=C/C(C)=C/CO)C(C)(C)CCC1
- H(+) (MNXM1; mnx:PROTON), H, charge 1, SMILES [H+]
- NADPH (MNXM738702; chebi:57783), C21H26N7O17P3, charge -4, SMILES NC(=O)C1=CN([C@@H]2O[C@H](COP(=O)([O-])OP(=O)([O-])OC[C@H]3O[C@@H](N4C=NC5=C4N=CN=C5N)[C@H](OP(=O)([O-])[O-])[C@@H]3O)[C@@H](O)[C@H]2O)C=CC1
- all-trans-13,14-dihydroretinol (MNXM4441; chebi:52075), C20H32O, charge 0, SMILES CC1=C(/C=C/C(C)=C/C=C/C(C)CCO)C(C)(C)CCC1
- NADP(+) (MNXM5; chebi:58349), C21H25N7O17P3, charge -3, SMILES NC(=O)C1=CC=C[N+]([C@@H]2O[C@H](COP(=O)([O-])OP(=O)([O-])OC[C@H]3O[C@@H](N4C=NC5=C4N=CN=C5N)[C@H](OP(=O)([O-])[O-])[C@@H]3O)[C@@H](O)[C@H]2O)=C1

The same reaction in each source database:
- BiGG RETINOLSAT (Retinol saturase): All-trans-13,14-Dihydroretinol + Nicotinamide adenine dinucleotide phosphate = H+ + Nicotinamide adenine dinucleotide phosphate - reduced + All-trans-Retinol
- ModelSEED rxn35464 (retinol saturase; R_RETINOLSAT): NADPH + H+ + Retinol = NADP + 13,14-Dihydroretinol
